Curated chemical-gene interactions, Comparative Toxicogenomics Database
Organism: Bombus impatiens

Effects on cell and tissue processes:
- [imidacloprid results in increased antimicrobial peptide biosynthetic process] which results in increased chemical synthesis of the compound, in Body Regions (PMID 28322347)

Compound: apidaecin (MeSH C061361)
